A KEGG ortholog group

Pathways:
Th17 cell differentiation (map04659)
Inflammatory bowel disease (map05321)

Diseases:
Other well-defined immunodeficiency syndromes (H00107)
Permanent neonatal diabetes mellitus (H00512)
IPEX syndrome (H01971)

Functional classification:
KEGG Orthology (KO) > Brite Hierarchies > Protein families: genetic information processing > Transcription factors
Transcription factors > Eukaryotic type > Helix-turn-helix > Fork head/winged helix other regulators

This ortholog is forkhead box P3.
KEGG ortholog K10163
Symbol: FOXP3, IPEX

Genes in model organisms:
Homo sapiens (human): FOXP3
Mus musculus (house mouse): Foxp3
Rattus norvegicus (rat): Foxp3
Danio rerio (zebrafish): foxp3b

References:
Brunkow ME et al. Disruption of a new forkhead/winged-helix protein, scurfin, results in the fatal lymphoproliferative disorder of the scurfy mouse. Nat Genet 27:68-73 (2001) doi:10.1038/83784
Mu J et al. Regulation of MHC class I expression by Foxp3 and its effect on regulatory T cell function. J Immunol 192:2892-903 (2014) doi:10.4049/jimmunol.1302847
